Pathway figure: FGF19 Regulates Cell Proliferation, Glucose and Bile Acid Metabolism via FGFR4-Dependent and Independent Pathways
Paper: FGF19 Regulates Cell Proliferation, Glucose and Bile Acid Metabolism via FGFR4-Dependent and Independent Pathways. Ai-Luen Wu, et al. PLoS One. 2011;6(3):e17868. PMC3060878, F5
Text mining of the figure suggests these Homo sapiens genes: FGF19, FGF21, CYP27A1, CYP7B1, CYP7A1, KLB, FGFR4, CYP8B1

Caption: (A) Schematic diagram showing hepatic biosynthetic pathways that convert cholesterol into bile acids. The classical (neutral) pathway (center) is initiated by Cyp7A1, whereas the alternate (acidic) pathway (right) is initiated by Cyp27a1 and Cyp7b1. According to our model, FGF19 suppresses the classical pathway through transcriptional regulation of Cyp7a1 and Cyp8b1, shifting BA synthesis towards production of CDCA or its derivatives. (B) Distinct FGFR/KLB receptor complexes mediate various biological activities of FGF19, FGF19v, and FGF21. In addition to the model depicted, FGF21 and FGF19 can also suppress Cyp7a1 expression acutely in FGFR4-independent manner ().
